MNXR179148: Geranyltranstransferase

Reaction: diphosphate + (2E,6E)-farnesyl diphosphate = (2E,6E,10E)-geranylgeranyl diphosphate + isopentenyl diphosphate
Not balanced or not checked.
Compounds:
- diphosphate (MNXM11; chebi:33019), HO7P2, charge -3, SMILES [H]OP(=O)([O-])OP(=O)([O-])[O-]
- (2E,6E)-farnesyl diphosphate (MNXM1363833; chebi:175763), C15H25O7P2, charge -3, SMILES CC(C)=CCC/C(C)=C/CC/C(C)=C/COP(=O)([O-])OP(=O)([O-])[O-]
- (2E,6E,10E)-geranylgeranyl diphosphate (MNXM728266; chebi:58756), C20H33O7P2, charge -3, SMILES CC(C)=CCC/C(C)=C/CC/C(C)=C/CC/C(C)=C/COP(=O)([O-])OP(=O)([O-])[O-]
- isopentenyl diphosphate (MNXM83; chebi:128769), C5H9O7P2, charge -3, SMILES C=C(C)CCOP(=O)([O-])OP(=O)([O-])[O-]

The same reaction in each source database:
- ModelSEED rxn30111 (Geranyltranstransferase; ERG20_2): Isopentenyldiphosphate + Geranylgeranyl diphosphate = PPi + Farnesyldiphosphate
